Relations of Homo sapiens REPS1 in Comparative Toxicogenomics Database, through Pathway Commons
Gene-to-gene relations here were derived automatically, often by joining two papers through a shared chemical. They need not mean that one gene acts on the other.

REPS1 has its expression controlled by PPARA [PMID 19710929].
REPS1 is affected by (-)-demecolcine [PMID 23649840]; FR900359 [PMID 37730182]; Resveratrol [PMID 18089832]; Vincristine [PMID 23649840]; aflatoxin B1 [PMID 22100608]; benzo[a]pyrene [PMID 32234424]; bisphenol A [PMID 31601247, 36232920]; caffeine [PMID 35688186]; carbamazepine [PMID 25979313]; coumarin [PMID 35688186]; cyclosporin A [PMID 25562108, 27989131]; disodium selenite [PMID 18175754]; doxorubicin [PMID 29803840]; fulvestrant [PMID 31601247]; hydroquinone [PMID 31256213]; irinotecan [PMID 18927307]; ivermectin [PMID 32959892]; methotrexate [PMID 24449571]; methylmercury chloride [PMID 26272509, 28001369]; ozone [PMID 35430440]; pirinixic acid [PMID 19710929]; thimerosal [PMID 27188386]; trichostatin A [PMID 24935251]; valproic acid [PMID 23179753, 27188386, 29154799].